PLP2 (Homo sapiens): relations recorded in Comparative Toxicogenomics Database
This database curates links between chemicals and genes. Its gene-to-gene pairs are inferred by rule, often only because both genes are linked to the same chemical, so the cited papers may not show a direct effect.

PLP2 has its expression controlled by NOG [PMID 27188386].
PLP2 is affected by 2,3,7,8-tetrachlorodibenzodioxine [PMID 21570461, 22574217, 34747641]; 5-aza-2'-deoxycytidine [PMID 19194470]; CD437 [PMID 12958071]; N-methyl-4-phenylpyridinium [PMID 24810058]; Resveratrol [PMID 12002526]; Salinomycin [PMID 19682730]; aflatoxin B1 [PMID 20106945]; all-trans-retinoic acid [PMID 23724009, 33167477]; aristolochic acid A [PMID 33212167]; atrazine [PMID 22378314]; benzo[a]pyrene [PMID 22228805, 27901495, 32234424]; bis(2-ethylhexyl) phthalate [PMID 31163220]; bisphenol A [PMID 26063408, 29275510, 31601247, 34947998]; cadmium atom [PMID 35301059]; cadmium dichloride [PMID 22729357]; copper(II) sulfate [PMID 19549813]; crocidolite asbestos [PMID 29523930]; cyclosporin A [PMID 20106945]; deguelin [PMID 33512557]; diazinon [PMID 22964155]; dicrotophos [PMID 28302478]; disodium selenite [PMID 18175754]; dorsomorphin [PMID 27188386]; doxorubicin [PMID 29385562, 29803840]; ellagic acid [PMID 12002526].
PLP2 is affected by entinostat [PMID 26272509, 27188386]; fulvestrant [PMID 31601247]; methylparaben [PMID 31745603]; paracetamol [PMID 21420995]; potassium dichromate [PMID 23718831]; silicon dioxide [PMID 34973136]; temozolomide [PMID 31758290]; valproic acid [PMID 17963808, 23179753, 24383497, 24935251, 25979313, 26272509 and 4 more].